24-Hydroxycholesterol
Organism: Mus musculus

Receptors in cell-cell communication lists:
1. Nr1h2 (Oxysterols receptor LXR-beta): listed by MEBOCOST; metabolite receptor
2. Nr1h3 (Oxysterols receptor LXR-alpha): listed by MEBOCOST; metabolite nuclear receptor